# SARS-CoV-2 nsp1 to translation initiation
KEGG network element N01318, Homo sapiens
Type: Pathogen

[Definition]
nsp1 -| 40S

[Steps]
1. nsp1 inhibits 40S (RPS2+RPS3+RPS3A+RPS4Y2+RPS4X+RPS4Y1+RPS5+RPS6+RPS7+RPS8+RPS9+RPS10+RPS11+RPS12+RPS13+RPS14+RPS15+RPS15A+RPS16+RPS17+RPS18+RPS19+RPS20+RPS21+RPS23+RPS24+RPS25+RPS26+RPS27+RPS27A+RPS28+RPS29+FAU+RPSA).

[Perturbants]
  K25011 (nsp1)  nsp1; SARS coronavirus host translation inhibitor nsp1

[Genes]
  RPS2; ribosomal protein S2 (GeneID 6187)
  RPS3; ribosomal protein S3 (GeneID 6188)
  RPS3A; ribosomal protein S3A (GeneID 6189)
  RPS4Y2; ribosomal protein S4 Y-linked 2 (GeneID 140032)
  RPS4X; ribosomal protein S4 X-linked (GeneID 6191)
  RPS4Y1; ribosomal protein S4 Y-linked 1 (GeneID 6192)
  RPS5; ribosomal protein S5 (GeneID 6193)
  RPS6; ribosomal protein S6 (GeneID 6194)
  RPS7; ribosomal protein S7 (GeneID 6201)
  RPS8; ribosomal protein S8 (GeneID 6202)
  RPS9; ribosomal protein S9 (GeneID 6203)
  RPS10; ribosomal protein S10 (GeneID 6204)
  RPS11; ribosomal protein S11 (GeneID 6205)
  RPS12; ribosomal protein S12 (GeneID 6206)
  RPS13; ribosomal protein S13 (GeneID 6207)
  RPS14; ribosomal protein S14 (GeneID 6208)
  RPS15; ribosomal protein S15 (GeneID 6209)
  RPS15A; ribosomal protein S15a (GeneID 6210)
  RPS16; ribosomal protein S16 (GeneID 6217)
  RPS17; ribosomal protein S17 (GeneID 6218)
  RPS18; ribosomal protein S18 (GeneID 6222)
  RPS19; ribosomal protein S19 (GeneID 6223)
  RPS20; ribosomal protein S20 (GeneID 6224)
  RPS21; ribosomal protein S21 (GeneID 6227)
  RPS23; ribosomal protein S23 (GeneID 6228)
  RPS24; ribosomal protein S24 (GeneID 6229)
  RPS25; ribosomal protein S25 (GeneID 6230)
  RPS26; ribosomal protein S26 (GeneID 6231)
  RPS27; ribosomal protein S27 (GeneID 6232)
  RPS27A; ribosomal protein S27a (GeneID 6233)
  RPS28; ribosomal protein S28 (GeneID 6234)
  RPS29; ribosomal protein S29 (GeneID 6235)
  FAU; FAU ubiquitin like and ribosomal protein S30 fusion (GeneID 2197)
  RPSA; ribosomal protein SA (GeneID 3921)

[Network maps]
  SARS coronavirus 2 (SARS-CoV-2) (nt06171)

[Pathways]
  Coronavirus disease (hsa05171)

[Diseases]
  COVID-19 (H02398)

[References]
  Shi M et al. SARS-CoV-2 Nsp1 suppresses host but not viral translation through a bipartite mechanism. bioRxiv 2020.09.18.302901 (2020) doi:10.1101/2020.09.18.302901
  Harrison AG et al. Mechanisms of SARS-CoV-2 Transmission and Pathogenesis. Trends Immunol S1471-4906(20)30233-7 (2020) doi:10.1016/j.it.2020.10.004
